Measured equilibrium constants and enthalpies of enzyme-catalysed reactions
(S)-2-methylmalate(aq) = acetate(aq) + pyruvate(aq)
  Buckel W.; Miller S.; Eur. J. Biochem.; 164 565 (1987). Method: enzymatic assay and spectrophotometry. Buffer: phosphate (0.050 mol dm-3).
  - K' 0.212, T 298.15 K, pH 7.4, I 0.648 M, rating A
  - K' 0.188, T 298.15 K, pH 7.4, I 0.399 M, rating A
  - K' 0.207, T 298.15 K, pH 7.4, I 0.306 M, rating A
  - K' 0.211, T 298.15 K, pH 7.4, I 0.212 M, rating A
  - K' 0.151, T 298.15 K, pH 7.4, I 0.845 M, rating A
(S)-2-methylmalate(aq) = acetate(aq) + pyruvate(aq)
  Barker H.A.; Arch. Mikrobiol.; 59 4 (1967). Method: spectrophotometry. Buffer: potassium phosphate (0.05 mol dm-3).
  - K' 8.3, T 298.15 K, pH 7.4, rating C

Thermodynamics of the reactions of citramalate lyase (EC 4.1.3.22), NIST TECRDB.